POLH (Homo sapiens): relations recorded in PhosphoSitePlus

POLH has its phosphorylation controlled by ATR [PMID 21242293, 26988343]; CDK2 [PMID 23312004, 23749302, 25159151, 26988343, 28934491].